Pathway figure: Upregulated anti-angiogenic miR-424-5p in type 1 diabetes (model of subclinical cardiovascular disease) correlates with endothelial progenitor cells, CXCR1/2 and other parameters of vascular health
Paper: Upregulated anti-angiogenic miR-424-5p in type 1 diabetes (model of subclinical cardiovascular disease) correlates with endothelial progenitor cells, CXCR1/2 and other parameters of vascular health. Alice Tamara, et al. Stem Cell Res Ther. 2021;12:249. PMC8120744, F4
Automatic matches of the figure's words to Homo sapiens gene names (unchecked): INSR, MT-CO2, VEGFC, CCND1, CXCR2, VEGFA, CD40, CXCR1

Caption: Ingenuity pathway analysis (IPA) prediction network of miR-424-5p using our data and its mRNA targets and cytokines supporting its involvement in cardiovascular disease. Three pathways were considered as relevant in this study: angiogenesis, haematopoiesis of monunuclear cells and insulin receptor signalling. CD, cluster of differentiation; COX2, cyclooxygenase-2; VEGF, vascular endothelial growth factor; CCND1, gene encoding cyclin D1; IL, interleukin, CXCR, chemokine receptors
